Pathway: IMP biosynthesis via salvage pathway
Organism: Methanobacterium paludis (strain DSM 25820 / JCM 18151 / SWAN1)

Class: Purine metabolism

Sub-pathway: IMP from hypoxanthine
Step 1 of 1: Hypoxanthine/guanine phosphoribosyltransferase, gene hpt (MSWAN_2285), UniProt F6D512, EC 2.4.2.8
  IMP + diphosphate = hypoxanthine + 5-phospho-alpha-D-ribose 1-diphosphate [RHEA:17973]
  GMP + diphosphate = guanine + 5-phospho-alpha-D-ribose 1-diphosphate [RHEA:25424]
  Location: Cytoplasm
  Evidence for the pathway: by sequence model
